Relations between molecules in a Homo sapiens pathway from KEGG.
These relations were computed from reaction records, so a cited paper may support only one of the underlying steps.

- ADPGK catalyses a step that precedes the step catalysed by AKR1B1, GANC, GCK, HK1, HK2, HK3, HKDC1, SI; G6PC1 [PMID 8211187]; G6PC2 [PMID 14722102]; PGM1 [PMID 2533352, 4829444, 7902568, 22219026, 22492991, 23168256 and 1 more]; PGM2 [PMID 2533352].
- AKR1B1 catalyses a step that precedes the step catalysed by ADPGK, G6PC1, G6PC2, GCK, GLA, GLB1, HK1, HK2, HK3, HKDC1, LCT.
- B4GALT1 catalyses a step that precedes the step catalysed by GLB1 [PMID 11947697]; LCT [PMID 6786877, 11947697]; PFKP.
- G6PC1 catalyses a step that precedes the step catalysed by ADPGK [PMID 8211187]; AKR1B1, GANC, GCK, HK1, HK2, HK3, HKDC1, PGM1, PGM2, SI; G6PC2 [PMID 8211187, 8384451, 8407995, 9497333, 10078553, 11297555 and 5 more].
- G6PC2 catalyses a step that precedes the step catalysed by ADPGK [PMID 14722102]; AKR1B1, GANC, GCK, HK1, HK2, HK3, HKDC1, PGM1, PGM2, SI; G6PC1 [PMID 8211187, 8384451, 8407995, 9497333, 10078553, 11297555 and 5 more].
- GALT catalyses a step that precedes the step catalysed by B4GALT1 [PMID 9857011, 11947697, 12763019]; GLB1; PGM1, PGM2 [PMID 2533352].
- GANC catalyses a step that precedes the step catalysed by ADPGK, G6PC1, G6PC2, LCT, SI; B4GALT1 [PMID 11947697]; GCK [PMID 8325892]; HK1 [PMID 1637300, 7018580, 12370436]; HK2 [PMID 2177945, 7018580, 12370436, 21177945]; HK3 [PMID 7018580, 12370436, 21072205]; HKDC1 [PMID 7018580, 12370436].
- GCK catalyses a step that precedes the step catalysed by ADPGK, AKR1B1, G6PC1, G6PC2, GANC, HK1, HK2, HK3, HKDC1, SI; PGM1 [PMID 1871135, 2533352, 4829444, 7150652, 7902568, 8325892 and 8 more]; PGM2 [PMID 2533352, 8325892].
- GLA catalyses a step that precedes the step catalysed by AKR1B1, GANC, GLB1, HKDC1, LCT, SI; B4GALT1 [PMID 11947697]; GCK [PMID 8325892]; HK1 [PMID 1637300]; HK2 [PMID 2177945, 21177945]; HK3 [PMID 21072205].
- GLB1 catalyses a step that precedes the step catalysed by ADPGK, AKR1B1, G6PC1, G6PC2, GALT, GANC, GLA, HKDC1, LCT, PFKP, SI; B4GALT1 [PMID 11947697]; GCK [PMID 8325892]; HK1 [PMID 1637300]; HK2 [PMID 2177945, 21177945]; HK3 [PMID 21072205].
- HK1 catalyses a step that precedes the step catalysed by ADPGK, AKR1B1, G6PC1, G6PC2, GANC, GCK, GLA, HK2, HK3, HKDC1, SI; PGM1 [PMID 1637300, 1871135, 2533352, 4829444, 7150652, 7902568 and 9 more]; PGM2 [PMID 1637300, 2533352, 4829444].
- HK2 catalyses a step that precedes the step catalysed by ADPGK, AKR1B1, G6PC1, G6PC2, GANC, GCK, GLA, HK1, HK3, HKDC1, SI; PGM1 [PMID 1871135, 2177945, 2533352, 4829444, 7150652, 7902568 and 10 more]; PGM2 [PMID 2177945, 2533352, 4829444, 21177945].
- HK3 catalyses a step that precedes the step catalysed by ADPGK, AKR1B1, G6PC1, G6PC2, GANC, GCK, GLA, HK1, HK2, HKDC1, SI; PGM1 [PMID 1871135, 2533352, 4829444, 7150652, 7902568, 8325892 and 9 more]; PGM2 [PMID 2533352, 4829444, 21072205].
- HKDC1 catalyses a step that precedes the step catalysed by ADPGK, AKR1B1, G6PC1, G6PC2, GANC, GCK, GLA, HK1, HK2, HK3, SI; PGM1 [PMID 1871135, 2533352, 4829444, 7150652, 7902568, 8325892 and 8 more]; PGM2 [PMID 2533352, 4829444].
- LCT catalyses a step that precedes the step catalysed by ADPGK, HKDC1 [PMID 6786877, 12594539]; AKR1B1, G6PC1, G6PC2, GANC, GLA, GLB1, SI; B4GALT1 [PMID 6786877, 11947697, 12594539]; GCK [PMID 6786877, 8325892, 12594539]; HK1 [PMID 1637300, 6786877, 12594539]; HK2 [PMID 2177945, 6786877, 12594539, 21177945]; HK3 [PMID 6786877, 12594539, 21072205].
- PFKP catalyses a step that precedes the step catalysed by GLB1.
- Each of PGM1, PGM2 catalyses a step that precedes the step catalysed by ADPGK, GALT, GCK, HK1, HK2, HK3, HKDC1; G6PC1 [PMID 2533352, 8211187]; G6PC2 [PMID 2533352, 14722102].
- SI catalyses a step that precedes the step catalysed by ADPGK, HKDC1 [PMID 807575]; B4GALT1 [PMID 807575, 11947697]; G6PC1, G6PC2, GANC, LCT; GCK [PMID 807575, 8325892]; HK1 [PMID 807575, 1637300]; HK2 [PMID 807575, 2177945, 21177945]; HK3 [PMID 807575, 21072205].
- Each of Galactosylglycerol, Mannose, raffinose, stachyose, myo-inositol, alpha-D-galactosyl-(1->3)-1D-myo-inositol, glycerol, D-glucitol, melibiitol, melibiose, manninotriose, epimelibiose is consumed under control of GLA.
- Each of galactose-1-phosphate, UDP-D-glucose, UDPglucose is consumed under control of GALT.
- UDP-D-galactose is consumed under control of B4GALT1, GALT.
- D-Galactose is consumed under control of AKR1B1, GLA.
- Glucose is consumed under control of B4GALT1.
- Each of UTP, ITP, CDP, UDP, CTP, IDP, D-tagatofuranose 1,6-bisphosphate, D-tagatofuranose 6-phosphate is consumed under control of PFKP.
- galactitol is consumed under control of AKR1B1 [PMID 12704219].
- alpha-D-glucose 6-phosphate is consumed under control of ADPGK, G6PC1, G6PC2, GCK, HK1, HK2, HK3, HKDC1, PGM1, PGM2.
- lactose is consumed under control of GLB1 [PMID 39554, 1755850, 1794986, 1953646, 2111707, 3143362 and 6 more]; LCT [PMID 3897250, 5774109, 6786877, 7487100, 8951031, 12692040 and 4 more].
- alpha-D-glucose is consumed under control of ADPGK [PMID 22219026, 23168256]; G6PC1, G6PC2; GCK [PMID 1502186, 1545870, 1570017, 1871135, 7150652, 8325892 and 8 more]; HK1 [PMID 1871135, 7150652, 7655856, 8325892, 8786021, 9493266 and 5 more]; HK2, HK3, HKDC1 [PMID 1871135, 7150652, 8325892, 8786021, 9493266, 11780755 and 3 more].
- sucrose is consumed under control of GANC; SI [PMID 807575, 1560017, 3143729, 3800897, 3897250, 16329100 and 1 more].
- alpha-D-glucose 1-phosphate is consumed under control of GALT, PGM1, PGM2.
- Galactosylglycerol is used to produce D-Galactose, glycerol.
- Each of galactose-1-phosphate, UDP-D-glucose, UDPglucose is used to produce UDP-D-galactose, alpha-D-glucose 1-phosphate.
- UDP-D-galactose is used to produce UDP, UDP-D-glucose, UDPglucose, galactose-1-phosphate, lactose.
- D-Galactose is used to produce Galactosylglycerol, alpha-D-galactosyl-(1->3)-1D-myo-inositol, epimelibiose, galactitol, melibiitol.
- Glucose is used to produce UDP, lactose.
- Mannose is used to produce epimelibiose.
- UTP is used to produce D-tagatofuranose 1,6-bisphosphate, UDP.
- ITP is used to produce D-tagatofuranose 1,6-bisphosphate, IDP.
- raffinose is used to produce D-Galactose, sucrose.
- galactitol is used to produce D-Galactose.
- stachyose is used to produce D-Galactose, raffinose.
- CDP is used to produce CTP, D-tagatofuranose 6-phosphate.
- myo-inositol is used to produce alpha-D-galactosyl-(1->3)-1D-myo-inositol.
- alpha-D-galactosyl-(1->3)-1D-myo-inositol is used to produce D-Galactose, myo-inositol.
- UDP is used to produce D-tagatofuranose 6-phosphate, UTP.
- alpha-D-glucose 6-phosphate is used to produce ATP, alpha-D-glucose, alpha-D-glucose 1-phosphate.
- CTP is used to produce CDP, D-tagatofuranose 1,6-bisphosphate.
- lactose is used to produce D-Galactose; alpha-D-glucose [PMID 3897250, 7487100, 8951031, 12692040, 14616060, 19955176].
- glycerol is used to produce Galactosylglycerol.
- IDP is used to produce D-tagatofuranose 6-phosphate, ITP.
- D-glucitol is used to produce melibiitol.
- alpha-D-glucose is used to produce alpha-D-glucose 6-phosphate.
- sucrose is used to produce D-Fructose, Glucose.
- melibiitol is used to produce D-Galactose, D-glucitol.
- melibiose is used to produce D-Galactose, Glucose.
- alpha-D-glucose 1-phosphate is used to produce UDP-D-glucose, UDPglucose, alpha-D-glucose 6-phosphate, galactose-1-phosphate.
- manninotriose is used to produce D-Galactose, melibiose.
- D-tagatofuranose 1,6-bisphosphate is used to produce ATP, CTP, D-tagatofuranose 6-phosphate, ITP, UTP.
- D-tagatofuranose 6-phosphate is used to produce CDP, D-tagatofuranose 1,6-bisphosphate, IDP, UDP.
- epimelibiose is used to produce D-Galactose, Mannose.
- Each of ADPGK, GCK, HK1, HK2, HK3, HKDC1 controls production of alpha-D-glucose, alpha-D-glucose 6-phosphate.
- AKR1B1 controls production of D-Galactose; galactitol [PMID 12704219].
- B4GALT1 controls production of UDP; lactose [PMID 806951, 11419947, 11947697].
- Each of G6PC1, G6PC2 controls production of alpha-D-glucose 6-phosphate; alpha-D-glucose [PMID 7573034, 8211187, 11879177, 12093795, 12965222, 14718531 and 3 more].
- GALT controls production of UDP-D-galactose, UDP-D-glucose, UDPglucose, alpha-D-glucose 1-phosphate, galactose-1-phosphate.
- Each of GANC, SI controls production of D-Fructose, Glucose.
- GLA controls production of D-Galactose, D-glucitol, Galactosylglycerol, Glucose, Mannose, alpha-D-galactosyl-(1->3)-1D-myo-inositol, epimelibiose, glycerol, melibiitol, melibiose, myo-inositol, raffinose, sucrose.
- GLB1 controls production of D-Galactose, alpha-D-glucose.
- LCT controls production of D-Galactose; alpha-D-glucose [PMID 3897250, 7487100, 8951031, 12692040, 14616060, 19955176].
- PFKP controls production of CDP, CTP, D-tagatofuranose 1,6-bisphosphate, D-tagatofuranose 6-phosphate, IDP, ITP, UDP, UTP.
- Each of PGM1, PGM2 controls production of alpha-D-glucose 1-phosphate, alpha-D-glucose 6-phosphate.
- galactose-1-phosphate reacts with UDP-D-glucose, UDPglucose.
- UDP-D-galactose reacts with Glucose, alpha-D-glucose 1-phosphate.
- D-Galactose reacts with D-glucitol, Mannose, glycerol, myo-inositol.
- Each of UTP, ITP, CTP reacts with D-tagatofuranose 6-phosphate.
- ADP reacts with D-tagatofuranose 1,6-bisphosphate, alpha-D-glucose 6-phosphate.
- Each of CDP, UDP, IDP reacts with D-tagatofuranose 1,6-bisphosphate.
- alpha-D-glucose reacts with phosphoric acid.

Genes (19): ADPGK, AKR1B1, B4GALT1, G6PC1, G6PC2, GALT, GANC, GCK, GLA, GLB1, HK1, HK2, HK3, HKDC1, LCT, PFKP, PGM1, PGM2, SI
Small molecules (36): ADP; ATP; CDP; CTP; D-Fructose; D-Galactose; D-glucitol; D-tagatofuranose 1,6-bisphosphate; D-tagatofuranose 6-phosphate; Galactosylglycerol; Glucose; IDP; ITP; Mannose; UDP; UDP-D-galactose; UDP-D-glucose; UDPglucose; UTP; alpha-D-galactosyl-(1->3)-1D-myo-inositol; alpha-D-glucose; alpha-D-glucose 1-phosphate; alpha-D-glucose 6-phosphate; epimelibiose; galactitol; galactose-1-phosphate; glycerol; lactose; manninotriose; melibiitol; melibiose; myo-inositol; phosphoric acid; raffinose; stachyose; sucrose

Pathway: Galactose metabolism
Linked maps: Amino sugar and nucleotide sugar metabolism; Fructose and mannose metabolism; Pentose and glucuronate interconversions